marcksb (ZFIN:ZDB-GENE-030131-1921)
Organism: Danio rerio
Type: Gene Ontology causal activity model

Annotated activities:
- marcksb acts causally upstream of or within neural retina development [mutant phenotype: PMID 27554589]
- marcksb acts causally upstream of or within cartilage development [mutant phenotype: PMID 27554589]
- marcksb acts causally upstream of or within convergent extension involved in gastrulation [mutant phenotype: PMID 23537994]
- marcksb acts causally upstream of or within respiratory system development [mutant phenotype: PMID 21809467]
- marcksb acts causally upstream of or within gastrulation [mutant phenotype: PMID 23537994]
- marcksb acts causally upstream of or within brain development [mutant phenotype: PMID 21809467]
- marcksb acts causally upstream of or within retina layer formation [mutant phenotype: PMID 21809467]
- marcksb acts causally upstream of or within epithelial cell morphogenesis involved in gastrulation [mutant phenotype: PMID 23537994]
- marcksb acts causally upstream of or within skeletal muscle cell differentiation [mutant phenotype: PMID 21809467]
- marcksb acts causally upstream of or within central nervous system development [mutant phenotype: PMID 27554589]